Regulon: arsR regulon
Organism: Bacillus subtilis subsp. subtilis str. 168
Source: Abasy Atlas
Regulator gene: BSU25810, transcriptional regulator (ArsR-arsenate); skin element

Repressed targets (4):
- yqcK (BSU25800), hypothetical protein: weak evidence
- arsB (BSU25790), arsenite resistance protein ArsB: weak evidence
- arsR (BSU25810), arsenical resistance operon repressor: weak evidence
- arsC (BSU25780), arsenate reductase ArsC: weak evidence
